MetaCyc pathway: L-methionine salvage from L-homocysteine

4 reactions in ModelSEED biochemistry, ordered through shared intermediates.

1. rxn00693 | 5-Methyltetrahydrofolate:L-homocysteine S-methyltransferase | Homocysteine + 5-Methyltetrahydrofolate => L-Methionine + Tetrahydrofolate | EC 2.1.1.13
2. rxn02028 | Trimethylaminoacetate:L-homosysteine S-methyltransferase | Homocysteine + BET => L-Methionine + Dimethylglycine | EC 2.1.1.5
3. rxn08703 | S-methylmethionine homocysteine transmethylase | Homocysteine + S-Methyl-L-methionine <=> 2 L-Methionine + H+ | EC 2.1.1.10
4. rxn45139 | unnamed reaction | Homocysteine + 5-METHYL-THF-GLU-N <=> L-Methionine + THF-GLU-N | EC 2.1.1.13

Classes: L-methionine Degradation; L-methionine Salvage; L-methionine Biosynthesis; Proteinogenic Amino Acid Biosynthesis; Amino Acid Biosynthesis; Proteinogenic Amino Acid Degradation; Amino Acid Degradation; Degradation/Utilization/Assimilation

Contained in: superpathway of L-methionine salvage and degradation